Reaction: cis-1,2-Dimethylstyrene 7,8-oxide + H2O = 2-phenyl-1,2-propanediol
Not balanced or not checked.
Compounds:
- cis-1,2-Dimethylstyrene 7,8-oxide (MNXM1100163; sabiorkM:31024)
- H2O (WATER; mnx:WATER), H2O, charge 0, SMILES [H]O[H]
- 2-phenyl-1,2-propanediol (MNXM481184; chebi:131360), C9H12O2, charge 0, SMILES CC(O)(CO)C1=CC=CC=C1

The same reaction in each source database:
- SABIO-RK: H2O + cis-1,2-Dimethylstyrene 7,8-oxide = 2-Phenylpropane-1,2-diol

Names: soluble epoxide hydrolase
EC numbers: 3.3.2.10 (soluble epoxide hydrolase)
Source identifiers: SABIO-RK 15011
MetaNetX MNXR172800
